Organism: Cannabis sativa (Hemp) (Marijuana)

Sub-pathway: (R)-mevalonate from acetyl-CoA
Step 3 of 3: 3-hydroxy-3-methylglutaryl coenzyme A reductase 1, gene HMGR1, UniProt A0A7J6H013, EC 1.1.1.34
  (3S)-3-hydroxy-3-methylglutaryl-CoA + 2 NADPH + 2 H(+) => (R)-mevalonate + 2 NADP(+) + CoA [RHEA:15989]
  Location: Endoplasmic reticulum membrane; Multi-pass membrane protein. Plastid, chloroplast membrane; Multi-pass membrane protein. Peroxisome membrane; Multi-pass membrane protein
  Function: Catalyzes the synthesis of mevalonate, the specific precursor of all isoprenoid compounds present in plants (By similarity). Component of the triterpene saponins (e.g. ginsenosides or panaxosides) and phytosterols biosynthetic pathways (By similarity). Promotes triterpenes accumulation in roots (By similarity).
  Evidence for the pathway: by similarity
Step 3 of 3: 3-hydroxy-3-methylglutaryl coenzyme A reductase, gene HMGR2, UniProt A0A803NI27, EC 1.1.1.34
  (3S)-3-hydroxy-3-methylglutaryl-CoA + 2 NADPH + 2 H(+) => (R)-mevalonate + 2 NADP(+) + CoA [RHEA:15989]
  Location: Endoplasmic reticulum membrane; Multi-pass membrane protein. Plastid, chloroplast membrane; Multi-pass membrane protein. Peroxisome membrane; Multi-pass membrane protein
  Evidence for the pathway: by similarity

Pathway: (R)-mevalonate biosynthesis (metabolic intermediate biosynthesis) in Cannabis sativa (Hemp) (Marijuana).
